Rdh10 (MGI:MGI:1924238)
GO-CAM causal activity model. Organism: Mus musculus.

Annotated activities:
- Rdh10 has all-trans-retinol dehydrogenase (NAD+) activity [PMID 12407145]
- Rdh10 acts causally upstream of or within neural crest cell development [PMID 17473173]
- Rdh10 acts causally upstream of or within bud elongation involved in lung branching [PMID 17473173]
- Rdh10 acts causally upstream of or within ear development [PMID 17473173]
- Rdh10 acts causally upstream of or within embryonic organ development [PMID 17473173]
- Rdh10 acts causally upstream of or within gonad development (results in development of gonad) [PMID 17473173]
- Rdh10 acts causally upstream of or within in utero embryonic development [PMID 17473173]
- Rdh10 acts causally upstream of or within primary lung bud formation [PMID 17473173]
- Rdh10 acts causally upstream of or within retinoic acid biosynthetic process [PMID 17473173]
- Rdh10 acts causally upstream of or within metanephros development (results in development of metanephros) [PMID 17473173]
- Rdh10 acts causally upstream of or within visual perception [PMID 12407145]
- Rdh10 acts causally upstream of or within embryonic camera-type eye development [PMID 17473173]
- Rdh10 acts causally upstream of or within embryonic viscerocranium morphogenesis [PMID 17473173]
- Rdh10 acts causally upstream of or within embryonic forelimb morphogenesis [PMID 17473173]
- Rdh10 acts causally upstream of or within nose development [PMID 17473173]
- Rdh10 acts causally upstream of or within animal organ morphogenesis [PMID 17473173]
Other statements:
- Rdh10 (located in membrane) [PMID 17473173]
- all-trans-retinol dehydrogenase (NAD+) activity